MNXR149309: MMA(V) reductase

Reaction: glutathione disulfide (MNXM1371191) + methylarsonous acid (MNXM732490) = methylarsonate (MNXM2131) + 2 glutathione (MNXM490899)
Not balanced or not checked.
Compounds:
- glutathione disulfide (MNXM1371191; chebi:58297), C20H30N6O12S2, charge -2, SMILES [NH3+][C@@H](CCC(=O)N[C@@H](CSSC[C@H](NC(=O)CC[C@H]([NH3+])C(=O)[O-])C(=O)NCC(=O)[O-])C(=O)NCC(=O)[O-])C(=O)[O-]
- methylarsonous acid (MNXM732490; chebi:17826), CH5AsO2, charge 0, SMILES [H]O[As](O[H])C([H])([H])[H]
- methylarsonate (MNXM2131; chebi:33409), CH4AsO3, charge -1, SMILES [H]O[As](=O)([O-])C([H])([H])[H]
- glutathione (MNXM490899; chebi:57925), C10H16N3O6S, charge -1, SMILES [NH3+][C@@H](CCC(=O)N[C@@H](CS)C(=O)NCC(=O)[O-])C(=O)[O-]
EC numbers: 1.20.4.2 (methylarsonate reductase)

The same reaction in each source database:
- ModelSEED rxn06962 (MMA(V) reductase; 1.20.4.2-RXN.c; gluthathione:methylarsonate oxidoreductase; methylarsonate reductase): 2 GSH + Methylarsonate = Oxidized glutathione + Methylarsonite
